Organism: Homo sapiens
Category: Metabolic

Proteins:
Kininogen-1 (KNG1, P01042); Plasma kallikrein (KLKB1, P03952)

Genes in the diagram:
F12

Compounds and other labels in the diagram:
Cortexolone; Kininogen-1

Pathway: Bradykinin Metabolism 1596052791 (PW124025)